Sphingolipid metabolism in Kluyveromyces lactis (strain ATCC 8585 / CBS 2359 / DSM 70799 / NBRC 1267 / NRRL Y-1140 / WM37) (Yeast) (Candida sphaerica)

Class: Lipid metabolism

Member: Serine palmitoyltransferase 2, gene LCB2 (KLLA0D02134g), UniProt P48241, EC 2.3.1.50
  L-serine + hexadecanoyl-CoA + H(+) = 3-oxosphinganine + CO2 + CoA [RHEA:14761]
  Cofactors: pyridoxal 5'-phosphate
  Location: Membrane; Single-pass membrane protein
Member: Delta 8-(E)-sphingolipid desaturase, gene SLD (KLLA0E19471g), UniProt Q6CMK7, EC 1.14.19.18
  an N-acylsphing-4-enine + 2 Fe(II)-[cytochrome b5] + O2 + 2 H(+) = a (4E,8E)-4-sphinga-4,8-dienine ceramide + 2 Fe(III)-[cytochrome b5] + 2 H2O [RHEA:46280]
  Location: Membrane; Multi-pass membrane protein
  Evidence for the pathway: by similarity
Member: 3-ketodihydrosphingosine reductase TSC10, gene TSC10 (KLLA0F01749g), UniProt Q6CLN0, EC 1.1.1.102
  3-oxosphinganine + NADPH + H(+) => sphinganine + NADP(+) [RHEA:22640]
  Location: Endoplasmic reticulum membrane; Single-pass membrane protein
